Regulated entity: NFE2
Type: protein
Organism: Homo sapiens
Identifier: Q16621
Protein name: Transcription factor NF-E2 45 kDa subunit

Curated causal relations that act on it:
- MAPK8 (Mitogen-activated protein kinase 8) destabilizes NFE2 by phosphorylation at Ser157 (LNYSDAEsLELEGTE).
  Evidence (PMID 19966288): Through use of different approaches including nano-scale proteomics, we show that activated-JNK, or Phospho-JNK (P-JNK), physically interacts with p45/NF-E2 and phosphorylates its Ser157 residue. This reaction leads to the poly-ubiquitination of p45/NF-E2 at one or more of six Lys residues, one of which being also a sumoylation site, and its degradation through the proteasome pathway.
- ITCH (E3 ubiquitin-protein ligase Itchy homolog) down-regulates the activity of NFE2 by ubiquitination.
  Evidence (PMID 18718448; Homo sapiens, HEK-293 cell): Itch regulates p45/NF-E2 in vivo by Lys63-linked ubiquitination  Interestingly, Itch suppressed the transactivation activity of p45/NF-E2 by adding a Lys63-linked polyubiquitin chain. Confocal microscopy revealed that ubiquitinated p45/NF-E2 became localized in the cytoplasm when Itch was over-expressed. Thus, Itch-mediated ubiquitination of p45/NF-E2 does not target the protein for proteasomal degradation, but instead retains p45/NF-E2 in the cytoplasm, where it cannot function as a transactivator.